Phyhipl (MGI:MGI:1918161)
GO-CAM causal activity model. Organism: Mus musculus.

Annotated activities:
- Phyhipl has no recorded molecular function [GO_REF:0000015]
- Phyhipl has no recorded biological process [GO_REF:0000015]
Other statements:
- Phyhipl (located in mitochondrion) [PMID 18614015]